Mo(Dtpp-mGDP)2 (cpd35194) in ModelSEED biochemistry

formula C40H44MoN20O27P4S4, charge -4, mass 1584.98; SMILES Nc1nc2c(c(=O)[nH]1)N[C@H]1C3=C([S][Mo]4(=[O])([S]C5=C([S]4)[C@@H]4Nc6c(nc(N)[nH]c6=O)N[C@@H]4O[C@@H]5COP(=O)([O-])OP(=O)([O-])OC[C@H]4O[C@@H](n5cnc6c(=O)[nH]c(N)nc65)[C@H](O)[C@@H]4O)[S]3)[C@@H](COP(=O)([O-])OP(=O)([O-])OC[C@H]3O[C@@H](n4cnc5c(=O)[nH]c(N)nc54)[C@H](O)[C@@H]3O)O[C@H]1N2; InChIKey SPLYCLQDZVSNSU-HWCCSRDCSA-F

Synonyms: bis(guanylyl molybdopterin) cofactor; bis(molybdopterin guanine dinucleotide)molybdenum; bis(molybdopterin guanine dinucleotide)molybdenum cofactor; bis-MGD; Mo-bis(pyranopterin guanosine dinucleotide); Mo-bisPGD; mo-bis(molybdopterin guanine dinucleotide); molybdo-bis(pyranopterin guanine dinucleotide)

MetaCyc CPD-15873

Formed in:
- 2 GTP + 2 H+ + bis(molybdenum cofactor) <=> 2 PPi + Mo(Dtpp-mGDP)2 (rxn44539, EC 2.7.7.77)
- 2 GTP + 3 H+ + Molybdopterin + Molybdoenzyme molybdenum cofactor <=> H2O + 2 PPi + Mo(Dtpp-mGDP)2 (rxn58860)
Consumed in:
- Mo(Dtpp-mGDP)2 + a bis(guanylyl molybdopterin) cofactor chaperone <=> (nothing) (rxn58086)